Organism: Homo sapiens

Complexes listed under this subunit:
[this subunit] x6 [PDB; PDB:1yaj, PDB:1ya8, PDB:1ya4, PDB:2dqz, PDB:1mx9, PDB:8eor, PDB:3k9b, PDB:2hrr]

Subunit: CES1